Candidate Danio rerio genes, from OCR of the figure and alias matching: grp, atm, jun, max, mdm2, cki, cp, nes, rbl1, apc, tnn, sufu
Candidate Homo sapiens genes, from OCR of the figure and alias matching: NF1, GRP, CA1, BAD, ATM, C2, JUN, BAX, MAX, MME, MDM2, CP, NES, RBL1, BID, APC, TNN, SUFU

Caption: Biological network of genes linked to the canonical pathway "molecular mechanisms of cancer" that were hypomethylated (fold change >1.5) in zebrafish hepatocellular carcinoma compared to healthy liver. This diagram shows the genes that were hypomethylated in zebrafish HCC with grey shading. Additionally, orange outlines indicate the molecules associated with the hypomethylated genes via Ingenuity pathways. Direct interactions are shown as solid lines and indirect as dashed lines. Biological network analysis was performed using Ingenuity Pathway Analysis.
Paper: Comprehensive profiling of zebrafish hepatic proximal promoter CpG island methylation and its modification during chemical carcinogenesis. Leda Mirbahai, et al. BMC Genomics. 2011;12:3-3. PMC3027158, F7
Pathway figure: Biological network of genes linked to the canonical pathway "molecular mechanisms of cancer" that were hypomethylated (fold change >1.5) in zebrafish hepatocellular carcinoma compared to healthy liver
